C8A
Organism: Homo sapiens
Identifier: P07357
Protein name: Complement component C8 alpha chain

Regulation collected from pathway and interaction resources:
- CD59 (CD59 glycoprotein) inhibits C8A [HINT, HPRD, Wang; PMID 36797260, 7544344]
- C7 (Complement component C7) activates C8A [SPIKE, Wang; PMID 21073882]
- HIF1A (Hypoxia-inducible factor 1-alpha) regulates transcription of C8A [HTRIdb; PMID 19828020]
- Binding partners, no direction known: C8B [HINT, HPRD; PMID 21454577, 30552328, 34667172, 36797260, 10387094]; C8G [HINT, HPRD; PMID 11041874, 17692377, 21454577, 30552328, 34667172, 36797260]

Intercellular roles and location: ecm, extracellular, secreted, transmembrane